Target: ELOVL6
Organism: Homo sapiens
Identifier: Q9H5J4
Protein name: Very long chain fatty acid elongase 6

Regulation collected from pathway and interaction resources:
- AR (Androgen receptor) regulates transcription of ELOVL6 [HTRIdb; PMID 20610535]
- FOXO1 (Forkhead box protein O1) represses transcription of ELOVL6 [TFactS; PMID 16492665]
- FOXP3 (Forkhead box protein P3) regulates transcription of ELOVL6 [HTRIdb; PMID 20554955]
- MLXIPL (Carbohydrate-responsive element-binding protein) induces transcription of ELOVL6 [SIGNOR; PMID 27524233]
- NR1H3 (Oxysterols receptor LXR-alpha) induces transcription of ELOVL6 [NTNU.Curated, ReMap, DoRothEA confidence D; PMID 15855229]
- SREBF1 (Sterol regulatory element-binding protein 1) induces transcription of ELOVL6 [ExTRI, GEREDB, NTNU.Curated, ReMap, SIGNOR, TFactS, DoRothEA confidence D; PMID 18226595]
- hsa-miR-204-5p targets the mRNA of ELOVL6 [miRTarBase; PMID 22523078]
- hsa-miR-211 targets the mRNA of ELOVL6 [miRTarBase; PMID 22523078]

Intercellular roles and location: intracellular, transmembrane